Data on one enzyme class from the literature (BRENDA) (part 11 of 26)
Reaction: a 2'-deoxyribonucleoside 5'-triphosphate + DNAn = diphosphate + DNAn+1
Reaction and mechanism in Escherichia coli: a 2'-deoxyribonucleoside 5'-triphosphate + DNAn = diphosphate + DNAn+1 (mechanism) [Kornberg 1974a, Lehman 1981a, Goodman 1998]; a 2'-deoxyribonucleoside 5'-triphosphate + DNAn = diphosphate + DNAn+1 mechanism [McHenry 1981]; a 2'-deoxyribonucleoside 5'-triphosphate + DNAn = diphosphate + DNAn+1 (mechanism of exonuclease activity) [Khare 2002]
Natural substrates and products in Escherichia coli: deoxynucleoside triphosphate + DNAn -> diphosphate + DNAn+1 (physiological role of pol I, II and pol III) [Kornberg 1974a]; deoxynucleoside triphosphate + DNAn -> diphosphate + DNAn+1 (physiological role of pol I) [Lehman 1981a]; deoxynucleoside triphosphate + DNAn; comment, then products: pol III can repair short gaps created by nuclease in duplex DNA, for efficient replication of the long, single-stranded templates pol III requires auxiliary subunits diphosphate + DNAn+1 [McHenry 1981]; deoxynucleoside triphosphate + DNAn -> diphosphate + DNAn+1 [Setlow 1974, Kornberg 1974b, Lehman 1958, Beese 1993, Murakami-Murofushi 1992, Terry 1992, Taguchi 1992, Shioda 1994, Goodman 1998, Khare 2002, Tuske 2000, Pohlhaus 2008, Karata 2012]; deoxynucleoside triphosphate + DNAn -> diphosphate + DNAn+1 (polymerase II: role in DNA repair) [Moses 1974]; deoxynucleoside triphosphate + DNAn -> diphosphate + DNAn+1 (polymerase III: role in replication of chromosomal DNA) [Hübscher 1984]; deoxynucleoside triphosphate + DNAn -> diphosphate + DNAn+1 (DNA polymerase V is involved in translesion synthesis and mutagenesis) [Fujii 2004]
Substrates and products in Escherichia coli: deoxynucleoside triphosphate + DNAn -> diphosphate + DNAn+1 (exonuclease 3'--5' activity, pol III) [Kornberg 1974a]; deoxynucleoside triphosphate + DNAn -> diphosphate + DNAn+1 (no exonuclease 5'--3' activity: pol II) [Kornberg 1974a]; deoxynucleoside triphosphate + DNAn -> diphosphate + DNAn+1 (exonuclease 3'--5' activity, pol II) [Kornberg 1974a]; deoxynucleoside triphosphate + DNAn -> diphosphate + DNAn+1 (can initiate polymer synthesis de novo, pol I) [Kornberg 1974a]; deoxynucleoside triphosphate + DNAn -> diphosphate + DNAn+1 (single strands, pol I, but not pol II and III) [Kornberg 1974a]; deoxynucleoside triphosphate + DNAn -> diphosphate + DNAn+1 (single-stranded 5'-ends greater than 100 nucleotides, pol I, but not pol II and pol III) [Kornberg 1974a]; deoxynucleoside triphosphate + DNAn -> diphosphate + DNAn+1 (catalyzes DNA-template-directed extension of the 3'-end of a DNA strand by one nucleotide at a time, cannot initiate a chain de novo, requires a primer which may be DNA or RNA) [Kornberg 1974a, Lehman 1981a]; deoxynucleoside triphosphate + DNAn -> diphosphate + DNAn+1 (exonuclease 3'--5' activity, pol I) [Kornberg 1974a, Lehman 1981a, Setlow 1974, Goodman 1998]; deoxynucleoside triphosphate + DNAn -> diphosphate + DNAn+1 (nicked duplex is no substrate of pol II and III of E. coli) [Kornberg 1974a]; deoxynucleoside triphosphate + DNAn -> diphosphate + DNAn+1 (nicked duplex, as poly d(A-T), pol I) [Kornberg 1974a]; deoxynucleoside triphosphate + DNAn -> diphosphate + DNAn+1 (can not initiate polymer synthesis de novo: pol II and III) [Kornberg 1974a]; deoxynucleoside triphosphate + DNAn -> diphosphate + DNAn+1 (exonuclease 5'--3' activity, pol I) [Kornberg 1974a, Lehman 1981a, Setlow 1974]; nucleotide + DNAn -> ? [Kornberg 1974a]; deoxynucleoside triphosphate + DNAn exonuclease 5'--3' activity; products: diphosphate + DNAn+1 [McHenry 1981]; deoxynucleoside triphosphate + DNAn exonuclease 3'--5' activity, pol III; products: diphosphate + DNAn+1 [McHenry 1981]; deoxynucleoside triphosphate + DNAn catalyzes DNA-template-directed extension of the 3'-end of a DNA strand by one nucleotide at a time, cannot initiate a chain de novo, requires a primer which may be DNA or RNA; products: diphosphate + DNAn+1 [McHenry 1981]; deoxynucleoside triphosphate + DNAn pol III can repair short gaps created by nuclease in duplex DNA, for efficient replication of the long, single-stranded templates pol III requires auxiliary subunits; products: diphosphate + DNAn+1 [McHenry 1981]
Substrates and products in Escherichia coli: deoxynucleoside triphosphate + DNAn -> diphosphate + DNAn+1 (template specificity of polymerase II) [Moses 1974]; deoxynucleoside triphosphate + DNAn -> diphosphate + DNAn+1 [Hübscher 1984, Naganuma 2008, Cramer 2008, Nishida 2008a, Takahashi 2008, Kukreti 2008, Furukawa 2007, Berdis 2009, Di Pasquale 2008, Jiang 2009]; deoxynucleoside triphosphate + DNAn -> diphosphate + DNAn+1 (exonuclease activity associated with the replicative polymerase is contained within the epsilon subunit) [Khare 2002]; deoxynucleoside triphosphate + DNAn -> diphosphate + DNAn+1 (exonuclease 3'--5' activity) [Khare 2002]; deoxynucleoside triphosphate + DNAn -> diphosphate + DNAn+1 (exonuclease activity utilizes both, ssDNA and melted dsDNA templates, mismatched basepair is preferred over a correct basepair, removes an incorrect base incorporated opposite a template lesion) [Khare 2002]; deoxynucleoside triphosphate + DNAn -> diphosphate + DNAn+1 (DNA polymerase V is involved in translesion synthesis and mutagenesis. Two factors are essential for efficient Pol V-mediated lesion bypass: 1. a DNA substrate onto which the beta-clamp is stably loaded and 2. an extended single-stranded RecA/ATP filament assembled downstream from the lesion site. For efficient bypass, Pol V needs to interact simultaneously with the beta-clamp and the 3' tip of the RecA filament) [Fujii 2004]; deoxynucleoside triphosphate + DNAn -> diphosphate + DNAn+1 (beta sliding clamp plays an essential role in pol V-dependent translesion DNA synthesis in vivo) [Sutton 2005]; deoxynucleoside triphosphate + DNAn -> diphosphate + DNAn+1 (a fast fluorescence transition corresponding to conformational closing, and a slow fluorescence transition matching the rate of single-nucleotide incorporation. This transition represents a conformational event after chemistry, likely subdomain reopening) [Bakhtina 2007]; deoxynucleoside triphosphate + DNAn -> diphosphate + DNAn+1 (wild-type DinB inserts deoxycytidine opposite N2-furfuryl-dG with 1015fold greater catalytic proficiency than opposite undamaged dG) [Jarosz 2006]; deoxynucleoside triphosphate + DNAn -> diphosphate + DNAn+1 (the Klenow fragment of DNA polymerase I is able to dimerize on a DNA primer/template. Dimerization is favored when the first molecule is bound in the polymerizing mode, but disfavored when it is bound in the editing mode. Self-association of the polymerase may play an important role in coordinating high-fidelity DNA replication) [Bailey 2007]
Substrates and products in Escherichia coli: Pol beta does incorporate size augmented thymidine analogues besides the unmodified TTP [Di Pasquale 2008]; small 4'-methyl and -ethyl modifications of the nucleoside triphosphate do not perturb Klenow fragment catalysis [Di Pasquale 2008]; Cy3-dATP + DNAn -> diphosphate + DNAn+1 (systematic determination of the single-turnover incorporation kinetics of all four native nucleotides and a set of Cy3-labeled nucleotides by the Klenow fragment of Escherichia coli DNA polymerase I) [Walsh 2017]; Cy3-dCTP + DNAn -> diphosphate + DNAn+1 (systematic determination of the single-turnover incorporation kinetics of all four native nucleotides and a set of Cy3-labeled nucleotides by the Klenow fragment of Escherichia coli DNA polymerase I) [Walsh 2017]; Cy3-dGTP + DNAn -> diphosphate + DNAn+1 (systematic determination of the single-turnover incorporation kinetics of all four native nucleotides and a set of Cy3-labeled nucleotides by the Klenow fragment of Escherichia coli DNA polymerase I) [Walsh 2017]; Cy3-dUTP + DNAn -> diphosphate + DNAn+1 (systematic determination of the single-turnover incorporation kinetics of all four native nucleotides and a set of Cy3-labeled nucleotides by the Klenow fragment of Escherichia coli DNA polymerase I) [Walsh 2017]; dATP + DNAn -> diphosphate + DNAn+1 (systematic determination of the single-turnover incorporation kinetics of all four native nucleotides and a set of Cy3-labeled nucleotides by the Klenow fragment of Escherichia coli DNA polymerase I) [Walsh 2017]; dCTP + DNAn -> diphosphate + DNAn+1 (systematic determination of the single-turnover incorporation kinetics of all four native nucleotides and a set of Cy3-labeled nucleotides by the Klenow fragment of Escherichia coli DNA polymerase I) [Walsh 2017]; dGTP + DNAn -> diphosphate + DNAn+1 (systematic determination of the single-turnover incorporation kinetics of all four native nucleotides and a set of Cy3-labeled nucleotides by the Klenow fragment of Escherichia coli DNA polymerase I) [Walsh 2017]; dTTP + DNAn -> diphosphate + DNAn+1 (systematic determination of the single-turnover incorporation kinetics of all four native nucleotides and a set of Cy3-labeled nucleotides by the Klenow fragment of Escherichia coli DNA polymerase I) [Walsh 2017]; a 2'-deoxyribonucleoside 5'-triphosphate + DNAn -> diphosphate + DNAn+1 (DnaG primase and DNA polymerase III holoenzyme are able to bind concurrently to a primed template during DNA replication) [Bogutzki 2019]
Metals and ions in Escherichia coli: Zn2+ (pol I contains one Zn2+ per molecule) [Lehman 1981a]; Zn2+ [Setlow 1974]; Mg2+ (required) [Kornberg 1974b, Lehman 1958, Karata 2012]; Mg2+ [Tuske 2000]
Activators (+) in Escherichia coli: Auxiliary subunits pol III can repair short gaps created by nuclease in duplex DNA, for efficient replication of the long, single-stranded templates pol III requires auxiliary subunits beta, gamma and delta [McHenry 1981]; 2-mercaptoethanol [Moses 1974]; DTT [Moses 1974]; 2-mercaptoethanol (required for maximal activity) [Kornberg 1974b]; DTT (required for maximal activity) [Kornberg 1974b]; two factors are essential for efficient Pol V-mediated lesion bypass: 1. a DNA substrate onto which the beta-clamp is stably loaded and 2. an extended single-stranded RecA/ATP filament assembled downstream from the lesion site. For efficient bypass, Pol V needs to interact simultaneously with the beta-clamp and the 3' tip of the RecA filament [Fujii 2004]; RecA (DNA polymerase V is activated by a RecA nucleoprotein filament, RecA transfers a single RecA-ATP stoichiometrically from its DNA 3'-end to free pol V (UmuD'2C) to form an active mutasome with the composition UmuD'2C-RecA-ATP) [Jiang 2009]; the DNA polymerase V is comprised by the UmuD'2C protein complex. Pol V activity depends on the beta-clamp and gamma-clamp loaders UmuC and UmuD'2, overview. Pol V shows robust activity on an SSB-coated circular DNA template in the presence of the beta/gamma-complex and a RecA nucleoprotein filament formed in trans [Karata 2012]; single-stranded-binding protein (SSB protein, Pol V has intrinsically weak DNA polymerase activity, but its catalytic activity can be stimulated in vitro in the presence the beta-processivity clamp, RecA protein bound to ssDNA, and single-stranded-binding protein) [Karata 2012]
Inhibitors (-) in Escherichia coli: Ara-CTP (pol II) [Kornberg 1974a]; pol II and III not inhibited by pol I antiserum [Kornberg 1974a]; SH-blocking agents (pol II and III) [Kornberg 1974a]; 1,10-phenanthroline [Lehman 1981a]; EDTA [Kornberg 1974b]; N-ethylmaleimide (abolishes polymerase III activity at 10 mM) [Kornberg 1974b]; lysophosphatidic acid (weak inhibitor) [Murakami-Murofushi 1992]; no inhibition of DNA polymerase beta or gamma from various eukaryotic species, DNA polymerase I from E. coli by lysophosphatidic acid [Murakami-Murofushi 1992]; Oosporein (50% inhibition at 0.7 mM) [Terry 1992]; Benzyloxycarbonyl-Leu-Leu-al [Taguchi 1992]; Dansyl-Leu-Leu-Leu-CH2Cl (inhibition of pol I) [Taguchi 1992]; Halenaquinol sulfate (potential inhibitor of DNA polymerase alpha and epsilon, less effective against Escherichia coli DNA polymerase) [Shioda 1994]; RecA (exonuclease activity of pol II can be inhibited by the presence of RecA protein and single-strand binding protein) [Khare 2002]; 2-(4-azidophenacyl)thio-2'-deoxyadenosine 5'-triphosphate (template-competitive DNA polymerase inhibitor) [Doughty 2004]; alpha-(4-azidophenyl)-1,N6-etheno-dATP (template-competitive DNA polymerase inhibitor) [Doughty 2004]; not inhibited by 1-deoxyrubralactone and talaroflavone [Naganuma 2008]; DNA polymerase I is not inhibited by diallyl trisulfide, diallyl tetrasulfide, and diallyl pentasulfide [Nishida 2008a]; pyranicin [Takahashi 2008]; monogalactosyl diacylglycerol and digalactosyl diacylglycerol do not have any inhibitory effect on enzymatic activity [Furukawa 2007]; sulfoquinovosyl diacylglycerol (significant inhibition of activity at 0.1 mg/ml in strain JM109, but not in strains TOP10, TOP10F, or DH5alpha) [Furukawa 2007]
Ki in Escherichia coli: 3.41 mM for alpha-(4-azidophenyl)-1,N6-etheno-dATP [Doughty 2004]
IC50 in Escherichia coli: 0.2 mM for pyranicin (IC50 above 0.2 mM, DNA polymerase I, in 50 mM Tris-HCl (pH 7.5), 1 mM dithiothreitol, 50% (v/v) glycerol, 0.1 mM EDTA, at 37°C) [Takahashi 2008]

Enzyme: EC 2.7.7.7: DNA-directed DNA polymerase.
Names used in Homo sapiens: DNA polymerase mu [Roettger 2004, Ramadan 2004, Capp 2007, Kaminski 2020]; Pol mu [Roettger 2004, Kaminski 2020]; DNA polymerase lambda [Lebedeva 2005, Ramadan 2004, Ishimaru 2007, Kamisuki 2007, Duym 2006, Crespan 2007, Nishida 2008a, Nishida 2008b, Strittmatter 2011]; Pol lambda [Lebedeva 2005, Ishimaru 2007, Kamisuki 2007, Crespan 2007, Nishida 2008b]; DNA polymerase eta [Choi 2005, Ishimaru 2007, Liu 2006c, Kanao 2009, Hidaka 2008, Betous 2009, Rey 2009, Cruet-Hennequart 2010, Genna 2016, Ucisik 2017]; Pol eta [Choi 2005, Betous 2009, Rey 2009, Cruet-Hennequart 2010, Ucisik 2017]; DNA polymerase gamma [Ray 2007, Ishimaru 2007, Yakubovskaya 2007, Hudson 2006, Yamanaka 2007, Bailey 2009, Fowler 2008, Kasiviswanathan 2010]; Pol gamma [Ray 2007, Yamanaka 2007, Fowler 2008, Kasiviswanathan 2010]; DNA polymerase delta [Ishimaru 2007, Huang 2010, Schmitt 2010, Zhou 2012]; DNA polymerase epsilon [Ishimaru 2007, Zahurancik 2020]; DNA polymerase iota [Ishimaru 2007, Choi 2006a, Frank 2007, Donny-Clark 2009a, Kirouac 2009, Donny-Clark 2009b]; DNA polymerase kappa [Ishimaru 2007, Betous 2009, Antczak 2018, Stern 2019]; DNA polymerase beta [Sucato 2007, Doncaster 2006, Crespan 2007, Frederick 2009, Di Pasquale 2008, Jaiswal 2009, Smith 2020]; pol beta [Sucato 2007, Doncaster 2006, Crespan 2007, Frederick 2009, Di Pasquale 2008]; DNA polymerase alpha [Doncaster 2006, Richartz 2008, Cavanaugh 2009]; pol alpha [Doncaster 2006, Richartz 2008, Cavanaugh 2009]; mtDNA replicase [Yakubovskaya 2007]; POLG [Hudson 2006]; poly iota [Choi 2006a]; translesion DNA synthesis polymerase [Johnson 2006]; PolH [Liu 2006c, Cruet-Hennequart 2010]; PolH (product of the xeroderma pigmentosum variant (XPV) gene) [Liu 2006c]; DNA polymerase [Naganuma 2008, Sasaki 2008, Takahashi 2008, Yasui 2008, Loeb 2008, Dorjsuren 2009]; pol delta (isozyme) [Naganuma 2008, Sasaki 2008, Takahashi 2008, Loeb 2008]; POl epsilon (isozyme) [Naganuma 2008, Sasaki 2008, Takahashi 2008, Loeb 2008]; Pol eta (isozyme) [Naganuma 2008, Sasaki 2008, Takahashi 2008, Yasui 2008, Loeb 2008]; Pol gamma (isozyme) [Naganuma 2008, Sasaki 2008, Takahashi 2008, Loeb 2008]; pol iota (isozyme) [Naganuma 2008, Sasaki 2008, Takahashi 2008, Loeb 2008]; pol kappa (isozyme) [Naganuma 2008, Sasaki 2008, Takahashi 2008, Loeb 2008]; Pol lambda (isozyme) [Naganuma 2008, Sasaki 2008, Takahashi 2008, Loeb 2008]; Pol lambda (X family DNA polymerase) [Nishida 2008a]; pol alpha (isozyme) [Yasui 2008, Loeb 2008]; pol kappaDELTAC (truncated form of isozyme pol kappa) [Yasui 2008]
Names used in Homo sapiens: Klenow fragment [Frederick 2009]; Poleta [Kanao 2009, Hidaka 2008]; pol delta [Huang 2010, Schmitt 2010, Zhou 2012]; POLD4 (smallest subunit of DNA polymerase delta) [Huang 2010]; poliota [Donny-Clark 2009a, Petta 2008, Kirouac 2009]; DNA polymerase I [Berdis 2009]; Pol I [Berdis 2009]; DNA polymerase iota (member of the Y-family of specialised polymerases that displays a 5'-deoxyribose phosphate lyase activity) [Petta 2008]; Pol-beta [Jaiswal 2009]; pol kappa [Betous 2009]; pol beta (isozyme) [Loeb 2008]; Pol mu (isozyme) [Loeb 2008]; Pol theta (isozyme) [Loeb 2008]; Pol zeta (isozyme) [Loeb 2008]; Rec1 [Loeb 2008]; pol iota [Donny-Clark 2009b]; pol beta (isoform) [Dorjsuren 2009]; Pol eta (isoform) [Dorjsuren 2009]; pol iota (isoform) [Dorjsuren 2009]; pol kappa (isoform) [Dorjsuren 2009]; DNA Pol lambda [Strittmatter 2011]; mitochondrial DNA polymerase [Johnson 2010]; DNA polymerase ny [Arana 2010]; Pol ny [Arana 2010]; Polepsilon [Zahurancik 2020]
Protein in Escherichia coli: pol II; pol I; pol III [Kornberg 1974a]; pol I [Lehman 1981a, Setlow 1974]; studied in [McHenry 1981, Lehman 1958, Hübscher 1984, Murakami-Murofushi 1992, Terry 1992, Taguchi 1992, Shioda 1994, Goodman 1998, Khare 2002, Fujii 2004, Doughty 2004, Bakhtina 2007, Lamers 2006, Jarosz 2006, Bailey 2007, Naganuma 2008, Cramer 2008, Nishida 2008a, Takahashi 2008, Berdis 2009, Di Pasquale 2008, Pohlhaus 2008, Jiang 2009, Karata 2012, Lin 2011]; studied in [Walsh 2017, Bogutzki 2019]; pol II [Moses 1974]; K12; pol III [Kornberg 1974b]; polA (P00582) [Beese 1993, Tuske 2000, Kukreti 2008]; DNA polymerase V [Sutton 2005]; strains JM109, TOP10, TOP10F, and DH5alpha [Furukawa 2007]

References:
[Kornberg 1974a] Kornberg, T.; Kornberg, A. Bacterial DNA polymerases (1974), The Enzymes,3rd Ed. (Boyer,P. D. ,ed. ), 10, 119-144.
[Lehman 1981a] Lehman, R. DNA polymerase I of Escherichia coli (1981), The Enzymes,3rd Ed. (Boyer,P. D. ,ed. ), 14, 15-37.
[McHenry 1981] McHenry, C.; Kornberg, A. DNA polymerase III holoenzyme (1981), The Enzymes,3rd Ed. (Boyer,P. D. ,ed. ), 14, 39-65.
[Setlow 1974] Setlow, P. DNA polymerase I from Escherichia coli (1974), Methods Enzymol., 29, 3-12.
[Moses 1974] Moses, R.E. The isolation and properties of DNA polymerase II from Escherichia coli (1974), Methods Enzymol., 29, 13-22.
[Kornberg 1974b] Kornberg, T.; Gefter, M.L. Deoxyribonucleic acid polymerase II (Escherichia coli K12) (1974), Methods Enzymol., 29, 22-26.
[Lehman 1958] Lehman, I.R.; Bessman, M.J.; Simms, E.S.; Kornberg, A. Enzymatic synthesis of deoxyribonucleic acid. I. Preparation of substrates and partial purification of an enzyme from Escherichia coli (1958), J. Biol. Chem., 233, 163-170.
[Hübscher 1984] Hübscher, U. DNA polymerase holoenzymes (1984), Trends Biochem. Sci., 9, 390-393.
[Beese 1993] Beese, L.S.; Friedman, J.M.; Steitz, T.A. Crystal structures of the Klenow fragment of DNA polymerase I complexed with deoxynucleoside triphosphate and pyrophosphate (1993), Biochemistry, 32, 14095-14101.
[Murakami-Murofushi 1992] Murakami-Murofushi, K.; Shioda, M.; Kaji, K.; Yoshida, S.; Murofushi, H. Inhibition of eukaryotic DNA polymerase alpha with a novel lysophosphatidic acid (PHYLPA) isolated from myxoamoebae of Physarum polycephalum (1992), J. Biol. Chem., 267, 21512-21517.
[Terry 1992] Terry, B.J.; Liu, W.C.; Cianci, C.W.; Proszynski, E.; Fernandes, P.; Bush, K.; Meyers, E. Inhibition of herpes simplex virus type 1 DNA polymerase by the natural product oosporein (1992), J. Antibiot., 45, 286-288.
[Taguchi 1992] Taguchi, T.; Matsukage, A.; Ito, H.; Saito, Y.; Kawashima, S. Inhibition of DNA polymerases by tripeptide derivative protease inhibitors (1992), Biochem. Biophys. Res. Commun., 185, 1133-1140.
[Shioda 1994] Shioda, M.; Kano, K.; Kobayashi, M.; Kitagawa, I.; Shoji, M.; Yoshida, S.; Ikegami, S. Differential inhibition of eukaryotic DNA polymerases by halenaquinol sulfate, a p-hydroquinone sulfate obtained from a marine sponge (1994), FEBS Lett., 350, 249-252.
[Goodman 1998] Goodman, M.F.; Fygenson, D.K. DNA polymerase fidelity: from genetics toward a biochemical understanding (1998), Genetics, 148, 1475-1482.
[Khare 2002] Khare, V.; Eckert, K.A. The proofreading 3'->5' exonuclease activity of DNA polymerases: a kinetic barrier to translesion DNA synthesis (2002), Mutat. Res., 510, 45-54.
[Tuske 2000] Tuske, S.; Singh, K.; Kaushik, N.; Modak, M.J. The J-helix of Escherichia coli DNA polymerase I (Klenow fragment) regulates polymerase and 3'-5'-exonuclease functions (2000), J. Biol. Chem., 275, 23759-23768.
[Roettger 2004] Roettger, M.P.; Fiala, K.A.; Sompalli, S.; Dong, Y.; Suo, Z. Pre-steady-state kinetic studies of the fidelity of human DNA polymerase mu (2004), Biochemistry, 43, 13827-13838.
[Lebedeva 2005] Lebedeva, N.A.; Rechkunova, N.I.; Dezhurov, S.V.; Khodyreva, S.N.; Favre, A.; Blanco, L.; Lavrik, O.I. Comparison of functional properties of mammalian DNA polymerase l and DNA polymerase b in reactions of DNA synthesis related to DNA repair (2005), Biochim. Biophys. Acta, 1751, 150-158.
[Ramadan 2004] Ramadan, K.; Shevelev, I.V.; Maga, G.; Huebscher, U. De novo DNA synthesis by human DNA polymerase l, DNA polymerase m and terminal deoxyribonucleotidyl transferase (2004), J. Mol. Biol., 339, 395-404.
[Fujii 2004] Fujii, S.; Gasser, V.; Fuchs, R.P. The biochemical requirements of DNA polymerase V-mediated translesion synthesis revisited (2004), J. Mol. Biol., 341, 405-417.
[Choi 2005] Choi, J.Y.; Guengerich, F.P. Adduct size limits efficient and error-free bypass across bulky N2-guanine DNA lesions by human DNA polymerase eta (2005), J. Mol. Biol., 352, 72-90.
[Sutton 2005] Sutton, M.D.; Duzen, J.M.; Maul, R.W. Mutant forms of the Escherichia coli beta sliding clamp that distinguish between its roles in replication and DNA polymerase V-dependent translesion DNA synthesis (2005), Mol. Microbiol., 55, 1751-1766.
[Doughty 2004] Doughty, M.B.; Aboudehen, K.; Anderson, G.; Li, K.; Moore, B.II; Poolson, T. Side-chain conformational restriction in template-competitive inhibitors of E. coli DNA polymerase I Klenow fragment: synthesis, structural characterization and inhibition activity (2004), Nucleosides Nucleotides Nucleic Acids, 23, 1751-1765.
[Ray 2007] Ray, A.S.; Feng, J.Y.; Murakami, E.; Chu, C.K.; Schinazi, R.F.; Anderson, K.S. Interaction of 2-deoxyguanosine triphosphate analogue inhibitors of HIV reverse transcriptase with human mitochondrial DNA polymerase gamma (2007), Antiviral Chem. Chemother., 18, 25-33.
[Ishimaru 2007] Ishimaru, C.; Kuriyama, I.; Shimazaki, N.; Koiwai, O.; Sakaguchi, K.; Kato, I.; Yoshida, H.; Mizushina, Y. Cholesterol hemisuccinate: a selective inhibitor of family X DNA polymerases (2007), Biochem. Biophys. Res. Commun., 354, 619-625.
[Sucato 2007] Sucato, C.A.; Upton, T.G.; Kashemirov, B.A.; Batra, V.K.; Martinek, V.; Xiang, Y.; Beard, W.A.; Pedersen, L.C.; Wilson, S.H.; McKenna, C.E.; Florian, J.; Warshel, A.; Goodman, M.F. Modifying the beta,gamma leaving-group bridging oxygen alters nucleotide incorporation efficiency, fidelity, and the catalytic mechanism of DNA polymerase beta (2007), Biochemistry, 46, 461-471.
[Bakhtina 2007] Bakhtina, M.; Roettger, M.P.; Kumar, S.; Tsai, M.D. A unified kinetic mechanism applicable to multiple DNA polymerases (2007), Biochemistry, 46, 5463-5472.
[Kamisuki 2007] Kamisuki, S.; Ishimaru, C.; Onoda, K.; Kuriyama, I.; Ida, N.; Sugawara, F.; Yoshida, H.; Mizushina, Y. Nodulisporol and Nodulisporone, novel specific inhibitors of human DNA polymerase lambda from a fungus, Nodulisporium sp (2007), Bioorg. Med. Chem., 15, 3109-3114.
[Doncaster 2006] Doncaster, J.R.; Etchells, L.L.; Kershaw, N.M.; Nakamura, R.; Ryan, H.; Takeuchi, R.; Sakaguchi, K.; Sardarian, A.; Whitehead, R.C. Synthetic analogues of the manzamenones and plakoridines which inhibit DNA polymerase (2006), Bioorg. Med. Chem. Lett., 16, 2877-2881.
[Lamers 2006] Lamers, M.H.; Georgescu, R.E.; Lee, S.G.; ODonnell, M.; Kuriyan, J. Crystal structure of the catalytic alpha subunit of E. coli replicative DNA polymerase III (2006), Cell, 126, 881-892.
[Yakubovskaya 2007] Yakubovskaya, E.; Lukin, M.; Chen, Z.; Berriman, J.; Wall, J.S.; Kobayashi, R.; Kisker, C.; Bogenhagen, D.F. The EM structure of human DNA polymerase gamma reveals a localized contact between the catalytic and accessory subunits (2007), EMBO J., 26, 4283-4291.
[Hudson 2006] Hudson, G.; Chinnery, P.F. Mitochondrial DNA polymerase-gamma and human disease (2006), Hum. Mol. Genet., 15, R244-R252.
[Choi 2006a] Choi, J.Y.; Guengerich, F.P. Kinetic evidence for inefficient and error-prone bypass across bulky N2-guanine DNA adducts by human DNA polymerase iota (2006), J. Biol. Chem., 281, 12315-12324.
[Duym 2006] Duym, W.W.; Fiala, K.A.; Bhatt, N.; Suo, Z. Kinetic effect of a downstream strand and its 5-terminal moieties on single nucleotide gap-filling synthesis catalyzed by human DNA polymerase lambda (2006), J. Biol. Chem., 281, 35649-35655.
[Frank 2007] Frank, E.G.; Woodgate, R. Increased catalytic activity and altered fidelity of human DNA polymerase iota in the presence of manganese (2007), J. Biol. Chem., 282, 24689-24696.
[Yamanaka 2007] Yamanaka, H.; Gatanaga, H.; Kosalaraksa, P.; Matsuoka-Aizawa, S.; Takahashi, T.; Kimura, S.; Oka, S. Novel mutation of human DNA polymerase gamma associated with mitochondrial toxicity induced by anti-HIV treatment (2007), J. Infect. Dis., 195, 1419-1425.
[Johnson 2006] Johnson, R.E.; Prakash, L.; Prakash, S. Yeast and human translesion DNA synthesis polymerases: expression, purification, and biochemical characterization (2006), Methods Enzymol., 408, 390-407.
[Liu 2006c] Liu, G.; Chen, X. DNA polymerase eta, the product of the xeroderma pigmentosum variant gene and a target of p53, modulates the DNA damage checkpoint and p53 activation (2006), Mol. Cell. Biol., 26, 1398-1413.
[Jarosz 2006] Jarosz, D.F.; Godoy, V.G.; Delaney, J.C.; Essigmann, J.M.; Walker, G.C. A single amino acid governs enhanced activity of DinB DNA polymerases on damaged templates (2006), Nature, 439, 225-228.
[Capp 2007] Capp, J.P.; Boudsocq, F.; Besnard, A.G.; Lopez, B.S.; Cazaux, C.; Hoffmann, J.S.; Canitrot, Y. Involvement of DNA polymerase mu in the repair of a specific subset of DNA double-strand breaks in mammalian cells (2007), Nucleic Acids Res., 35, 3551-3560.
[Crespan 2007] Crespan, E.; Alexandrova, L.; Khandazhinskaya, A.; Jasko, M.; Kukhanova, M.; Villani, G.; Huebscher, U.; Spadari, S.; Maga, G. Expanding the repertoire of DNA polymerase substrates: template-instructed incorporation of non-nucleoside triphosphate analogues by DNA polymerases beta and lambda (2007), Nucleic Acids Res., 35, 45-57.
[Bailey 2007] Bailey, M.F.; Van der Schans, E.J.; Millar, D.P. Dimerization of the Klenow fragment of Escherichia coli DNA polymerase I is linked to its mode of DNA binding (2007), Biochemistry, 46, 8085-8099.
[Naganuma 2008] Naganuma, M.; Nishida, M.; Kuramochi, K.; Sugawara, F.; Yoshida, H.; Mizushina, Y. 1-deoxyrubralactone, a novel specific inhibitor of families X and Y of eukaryotic DNA polymerases from a fungal strain derived from sea algae (2008), Bioorg. Med. Chem., 16, 2939-2944.
[Sasaki 2008] Sasaki, R.; Suzuki, Y.; Yonezawa, Y.; Ota, Y.; Okamoto, Y.; Demizu, Y.; Huang, P.; Yoshida, H.; Sugimura, K.; Mizushina, Y. DNA polymerase gamma inhibition by vitamin K3 induces mitochondria-mediated cytotoxicity in human cancer cells (2008), Cancer Sci., 99, 1040-1048.
[Cramer 2008] Cramer, J.; Rangam, G.; Marx, A.; Restle, T. Varied active-site constraints in the Klenow fragment of E. coli DNA polymerase I and the lesion-bypass Dbh DNA polymerase (2008), ChemBioChem, 9, 1243-1250.
[Nishida 2008a] Nishida, M.; Hada, T.; Kuramochi, K.; Yoshida, H.; Yonezawa, Y.; Kuriyama, I.; Sugawara, F.; Yoshida, H.; Mizushina, Y. Diallyl sulfides: Selective inhibitors of family X DNA polymerases from garlic (Allium sativum L.) (2008), Food Chem., 108, 551-560.
[Takahashi 2008] Takahashi, S.; Yonezawa, Y.; Kubota, A.; Ogawa, N.; Maeda, K.; Koshino, H.; Nakata, T.; Yoshida, H.; Mizushina, Y. Pyranicin, a non-classical annonaceous acetogenin, is a potent inhibitor of DNA polymerase, topoisomerase and human cancer cell growth (2008), Int. J. Oncol., 32, 451-458.
[Kukreti 2008] Kukreti, P.; Singh, K.; Ketkar, A.; Modak, M.J. Identification of a new motif required for the 3-5 exonuclease activity of Escherichia coli DNA polymerase I (Klenow fragment): the RRRY motif is necessary for the binding of single-stranded DNA substrate and the template strand of the mismatched duplex (2008), J. Biol. Chem., 283, 17979-17990.
[Richartz 2008] Richartz, A.; Hoeltje, M.; Brandt, B.; Schaefer-Korting, M.; Hoeltje, H.D. Targeting human DNA polymerase alpha for the inhibition of keratinocyte proliferation. Part 1. Homology model, active site architecture and ligand binding (2008), J. Enzyme Inhib. Med. Chem., 23, 94-100.
[Yasui 2008] Yasui, M.; Suenaga, E.; Koyama, N.; Masutani, C.; Hanaoka, F.; Gruz, P.; Shibutani, S.; Nohmi, T.; Hayashi, M.; Honma, M. Miscoding properties of 2-deoxyinosine, a nitric oxide-derived DNA adduct, during translesion synthesis catalyzed by human DNA polymerases (2008), J. Mol. Biol., 377, 1015-1023.
[Furukawa 2007] Furukawa, T.; Nishida, M.; Hada, T.; Kuramochi, K.; Sugawara, F.; Kobayashi, S.; Iijima, H.; Shimada, H.; Yoshida, H.; Mizushina, Y. Inhibitory effect of sulfoquinovosyl diacylglycerol on prokaryotic DNA polymerase I activity and cell growth of Escherichia coli (2007), J. Oleo Sci., 56, 43-47.
[Bailey 2009] Bailey, C.M.; Kasiviswanathan, R.; Copeland, W.C.; Anderson, K.S. R964C mutation of DNA polymerase gamma imparts increased stavudine toxicity by decreasing nucleoside analog discrimination and impairing polymerase activity (2009), Antimicrob. Agents Chemother., 53, 2610-2612.
[Frederick 2009] Frederick, A.M.; Davis, M.L.; Rice, K.P. Inhibition of human DNA polymerase beta activity by the anticancer prodrug cloretazine (2009), Biochem. Biophys. Res. Commun., 378, 419-423.
[Kanao 2009] Kanao, R.; Hanaoka, F.; Masutani, C. A novel interaction between human DNA polymerase eta and MutLalpha (2009), Biochem. Biophys. Res. Commun., 389, 40-45.
[Huang 2010] Huang, Q.M.; Akashi, T.; Masuda, Y.; Kamiya, K.; Takahashi, T.; Suzuki, M. Roles of POLD4, smallest subunit of DNA polymerase delta, in nuclear structures and genomic stability of human cells (2010), Biochem. Biophys. Res. Commun., 391, 542-546.
[Donny-Clark 2009a] Donny-Clark, K.; Shapiro, R.; Broyde, S. Accommodation of an N-(deoxyguanosin-8-yl)-2-acetylaminofluorene adduct in the active site of human DNA polymerase iota: Hoogsteen or Watson-Crick base pairing? (2009), Biochemistry, 48, 7-18.
[Nishida 2008b] Nishida, M.; Ida, N.; Horio, M.; Takeuchi, T.; Kamisuki, S.; Murata, H.; Kuramochi, K.; Sugawara, F.; Yoshida, H.; Mizushina, Y. Hymenoic acid, a novel specific inhibitor of human DNA polymerase lambda from a fungus of Hymenochaetaceae sp (2008), Bioorg. Med. Chem., 16, 5115-5122.
[Berdis 2009] Berdis, A. Mechanisms of DNA polymerases (2009), Chem. Rev., 109, 2862-2879.
[Hidaka 2008] Hidaka, K.; Yamada, M.; Kamiya, H.; Masutani, C.; Harashima, H.; Hanaoka, F.; Nohmi, T. Specificity of mutations induced by incorporation of oxidized dNTPs into DNA by human DNA polymerase eta (2008), DNA Repair, 7, 497-506.
[Petta 2008] Petta, T.B.; Nakajima, S.; Zlatanou, A.; Despras, E.; Couve-Privat, S.; Ishchenko, A.; Sarasin, A.; Yasui, A.; Kannouche, P. Human DNA polymerase iota protects cells against oxidative stress (2008), EMBO J., 27, 2883-2895.
[Kirouac 2009] Kirouac, K.N.; Ling, H. Structural basis of error-prone replication and stalling at a thymine base by human DNA polymerase iota (2009), EMBO J., 28, 1644-1654.
[Di Pasquale 2008] Di Pasquale, F.; Fischer, D.; Grohmann, D.; Restle, T.; Geyer, A.; Marx, A. Opposed steric constraints in human DNA polymerase beta and E. coli DNA polymerase I (2008), J. Am. Chem. Soc., 130, 10748-10757.
[Pohlhaus 2008] Pohlhaus, J.R.; Long, D.T.; OReilly, E.; Kreuzer, K.N. The epsilon subunit of DNA polymerase III is involved in the nalidixic acid-induced SOS response in Escherichia coli (2008), J. Bacteriol., 190, 5239-5247.
[Fowler 2008] Fowler, J.D.; Brown, J.A.; Johnson, K.A.; Suo, Z. Kinetic investigation of the inhibitory effect of gemcitabine on DNA polymerization catalyzed by human mitochondrial DNA polymerase (2008), J. Biol. Chem., 283, 15339-15348.
[Cavanaugh 2009] Cavanaugh, N.A.; Kuchta, R.D. Initiation of new DNA strands by the herpes simplex virus-1 primase-helicase complex and either herpes DNA polymerase or human DNA polymerase alpha (2009), J. Biol. Chem., 284, 1523-1532.
[Jaiswal 2009] Jaiswal, A.S.; Banerjee, S.; Panda, H.; Bulkin, C.D.; Izumi, T.; Sarkar, F.H.; Ostrov, D.A.; Narayan, S. A novel inhibitor of DNA polymerase beta enhances the ability of temozolomide to impair the growth of colon cancer cells (2009), Mol. Cancer Res., 7, 1973-1983.
[Betous 2009] Betous, R.; Rey, L.; Wang, G.; Pillaire, M.J.; Puget, N.; Selves, J.; Biard, D.S.; Shin-ya, K.; Vasquez, K.M.; Cazaux, C.; Hoffmann, J.S. Role of TLS DNA polymerases eta and kappa in processing naturally occurring structured DNA in human cells (2009), Mol. Carcinog., 48, 369-378.
[Rey 2009] Rey, L.; Sidorova, J.M.; Puget, N.; Boudsocq, F.; Biard, D.S.; Monnat, R.J.; Cazaux, C.; Hoffmann, J.S. Human DNA polymerase eta is required for common fragile site stability during unperturbed DNA replication (2009), Mol. Cell. Biol., 29, 3344-3354.
[Loeb 2008] Loeb, L.A.; Monnat, R.J. DNA polymerases and human disease (2008), Nat. Rev. Genet., 9, 594-604.
[Jiang 2009] Jiang, Q.; Karata, K.; Woodgate, R.; Cox, M.M.; Goodman, M.F. The active form of DNA polymerase V is UmuD(2)C-RecA-ATP (2009), Nature, 460, 359-363.
[Donny-Clark 2009b] Donny-Clark, K.; Broyde, S. Influence of local sequence context on damaged base conformation in human DNA polymerase iota: molecular dynamics studies of nucleotide incorporation opposite a benzo[a]pyrene-derived adenine lesion (2009), Nucleic Acids Res., 37, 7095-7109.
[Dorjsuren 2009] Dorjsuren, D.; Wilson, D.M.; Beard, W.A.; McDonald, J.P.; Austin, C.P.; Woodgate, R.; Wilson, S.H.; Simeonov, A. A real-time fluorescence method for enzymatic characterization of specialized human DNA polymerases (2009), Nucleic Acids Res., 37, e128.
[Cruet-Hennequart 2010] Cruet-Hennequart, S.; Gallagher, K.; Sokol, A.M.; Villalan, S.; Prendergast, A.M.; Carty, M.P. DNA polymerase eta, a key protein in translesion synthesis in human cells (2010), Subcell. Biochem., 50, 189-209.
[Strittmatter 2011] Strittmatter, T.; Bareth, B.; Immel, T.A.; Huhn, T.; Mayer, T.U.; Marx, A. Small molecule inhibitors of human DNA polymerase lambda (2011), ACS Chem. Biol., 6, 314-319.
[Johnson 2010] Johnson, K.A. The kinetic and chemical mechanism of high-fidelity DNA polymerases (2010), Biochim. Biophys. Acta, 1804, 1041-1048.
[Karata 2012] Karata, K.; Vaisman, A.; Goodman, M.F.; Woodgate, R. Simple and efficient purification of Escherichia coli DNA polymerase V: cofactor requirements for optimal activity and processivity in vitro (2012), DNA Repair, 11, 431-440.
[Schmitt 2010] Schmitt, M.W.; Venkatesan, R.N.; Pillaire, M.J.; Hoffmann, J.S.; Sidorova, J.M.; Loeb, L.A. Active site mutations in mammalian DNA polymerase delta alter accuracy and replication fork progression (2010), J. Biol. Chem., 285, 32264-32272.
[Kasiviswanathan 2010] Kasiviswanathan, R.; Longley, M.J.; Young, M.J.; Copeland, W.C. Purification and functional characterization of human mitochondrial DNA polymerase gamma harboring disease mutations (2010), Methods, 51, 379-384.
[Zhou 2012] Zhou, Y.; Meng, X.; Zhang, S.; Lee, E.Y.; Lee, M.Y. Characterization of human DNA polymerase delta and its subassemblies reconstituted by expression in the MultiBac system (2012), PLoS ONE, 7, e39156.
[Lin 2011] Lin, S.Q.; Bi, L.J.; Zhang, X.E. A simplified method for reconstituting active E. coli DNA polymerase III (2011), Protein Cell, 2, 303-307.
[Arana 2010] Arana, M.; Powell, G.; Edwards, L.; Kunkel, T.; Petrovich, R. Refolding active human DNA polymerase ny from inclusion bodies (2010), Protein Expr. Purif., 70, 163-171.
[Antczak 2018] Antczak, N.M.; Walker, A.R.; Stern, H.R.; Leddin, E.M.; Palad, C.; Coulther, T.A.; Swett, R.J.; Cisneros, G.A.; Beuning, P.J. Characterization of nine cancer-associated variants in human DNA polymerase kappa (2018), Chem. Res. Toxicol., 31, 697-711 .
[Kaminski 2020] Kaminski, A.M.; Bebenek, K.; Pedersen, L.C.; Kunkel, T.A. DNA polymerase mu An inflexible scaffold for substrate flexibility (2020), DNA Repair, 93, 102932 .
[Genna 2016] Genna, V.; Vidossich, P.; Ippoliti, E.; Carloni, P.; De Vivo, M. A self-activated mechanism for nucleic acid polymerization catalyzed by DNA/RNA polymerases (2016), J. Am. Chem. Soc., 138, 14592-14598 .
[Smith 2020] Smith, M.R.; Alnajjar, K.S.; Hoitsma, N.M.; Sweasy, J.B.; Freudenthal, B.D. Molecular and structural characterization of oxidized ribonucleotide insertion into DNA by human DNA polymerase beta (2020), J. Biol. Chem., 295, 1613-1622 .
[Zahurancik 2020] Zahurancik, W.J.; Suo, Z. Kinetic investigation of the polymerase and exonuclease activities of human DNA polymerase epsilon holoenzyme (2020), J. Biol. Chem., 295, 17251-17264 .
[Ucisik 2017] Ucisik, M.N.; Hammes-Schiffer, S. Effects of active site mutations on specificity of nucleobase binding in human DNA polymerase eta (2017), J. Phys. Chem. B, 121, 3667-3675 .
[Stern 2019] Stern, H.R.; Sefcikova, J.; Chaparro, V.E.; Beuning, P.J. Mammalian DNA polymerase kappa activity and specificity (2019), Molecules, 24, 2805 .
[Walsh 2017] Walsh, M.T.; Huang, X. Measurement of incorporation kinetics of non-fluorescent native nucleotides by DNA polymerases using fluorescence microscopy (2017), Nucleic Acids Res., 45, e175 .
[Bogutzki 2019] Bogutzki, A.; Naue, N.; Litz, L.; Pich, A.; Curth, U. E. coli primase and DNA polymerase III holoenzyme are able to bind concurrently to a primed template during DNA replication (2019), Sci. Rep., 9, 14460 .